Pathway figure: The proposed metabolic pathways associated with the production of Alpha-glucan in Streptomyces venezuelae
Paper: Developmental delay in a Streptomyces venezuelae glgE null mutant is associated with the accumulation of α-maltose 1-phosphate. Farzana Miah, et al. Microbiology. 2016 Jul;162(7):1208-1219. PMC5042117, F1

Caption: (a) The proposed metabolic pathways associated with the production of α-glucan in Streptomyces venezuelae. G6P, glucose 6-phosphate; G1P, glucose 1-phosphate; GDPG, GDP-glucose; T6P, trehalose 6-phosphate; M1P, α-maltose 1-phosphate. (b) The genes associated with the GlgE pathway in the context of the S. venezuelae genome.
